Pathway: Estrogen signaling pathway - Homo sapiens (human)
KEGG pathway hsa04915
Organism: Homo sapiens (human) (Eukaryotes > Animals > Mammals > Primates)
Class: Organismal Systems > Endocrine system

Estrogens are steroid hormones that regulate a plethora of physiological processes in mammals, including reproduction, cardiovascular protection, bone integrity, cellular homeostasis, and behavior. Estrogen mediates its cellular actions through two signaling pathways classified as "nuclear-initiated steroid signaling" and "membrane-initiated steroid signaling". In the "nuclear" pathway, estrogen binds either ERalpha or ERbeta, which in turn translocates to the nucleus, binds DNA at ERE elements and activates the expression of ERE-dependent genes. In "membrane" pathway, Estrogen can exert its actions through a subpopulation of ER at the plasma membrane (mER) or novel G-protein coupled E2 receptors (GPER). Upon activation of these receptors various signaling pathways (i.e. Ca2+, cAMP, protein kinase cascades) are rapidly activated and ultimately influence downstream transcription factors.

Interactions and regulation
Key: -> activation, -| inhibition, => induced expression, =| repressed expression, --- binding, -+- dissociation, ..> indirect effect, -/- lost interaction, ... state change.
Estradiol-17beta --- ESR1/ESR2
Estradiol-17beta -> GPER1
GPER1 -> GNAS
GNAS -> SRC; ADCY1 group (ADCY1, ADCY2, ADCY3, ADCY5, ADCY6, ADCY7, ADCY8, ADCY9, ADCY4)
SRC -> MMP2/MMP9
MMP2/MMP9 -> HBEGF
HBEGF -> HBEGF
HBEGF -> EGFR
EGFR -> SHC2 group (SHC2, SHC4, SHC3, SHC1); PIK3CA group (PIK3CA, PIK3CB, PIK3CD, PIK3R1, PIK3R2, PIK3R3)
SHC2 group -> GRB2
GRB2 -> SOS1/SOS2
SOS1/SOS2 -> HRAS/KRAS/NRAS
HRAS/KRAS/NRAS -> RAF1
RAF1 -> MAP2K1/MAP2K2
MAP2K1/MAP2K2 -> MAPK1/MAPK3
MAPK1/MAPK3 -> ESR1/ESR2; CREB3 group (CREB3, CREB1, ATF2, ATF6B, CREB3L4, ATF4, CREB3L2, CREB3L3, CREB3L1, CREB5) (phosphorylation)
ESR1/ESR2 --- FOS/JUN/SP1
PIK3CA group -> AKT3/AKT1/AKT2 (indirect effect)
ADCY1 group -> 3',5'-Cyclic AMP
3',5'-Cyclic AMP -> PRKACA/PRKACB/PRKACG
PRKACA/PRKACB/PRKACG -| RAF1
the complex of NCOA2/NCOA3/NCOA1 + ESR1/ESR2 => BCL2; EBAG9; KRT40 group (KRT40, KRT25, KRT28, KRT24, KRT23, KRT27, KRT26, KRT9, KRT10, KRT12, KRT13, KRT14, KRT15, KRT16, KRT17, KRT18, KRT19, KRT31, KRT32, KRT33A, KRT33B, KRT34, KRT35, KRT39, KRT20, KRT38, KRT37, KRT36, 100653049 [KRT1]); CTSD; TFF1; PGR; GREB1
the complex of NCOA2/NCOA3/NCOA1 + ESR1/ESR2 => TFF1; PGR; TGFA; RARA
POMC -> OPRM1
OPRM1 -> GNAI1 group (GNAI1, GNAI2, GNAI3, GNAO1)
GNAI1 group -> KCNJ3 group (KCNJ3, KCNJ5, KCNJ6, KCNJ9)
4-Aminobutanoate -> GABBR1/GABBR2
GABBR1/GABBR2 -> GNAI1 group
GRM1 -> GNAQ
GNAQ -> PLCB1 group (PLCB1, PLCB2, PLCB3, PLCB4)
PLCB1 group -> Diacylglycerol; D-myo-Inositol 1,4,5-trisphosphate
D-myo-Inositol 1,4,5-trisphosphate -> ITPR1/ITPR2/ITPR3
Diacylglycerol -> PRKCD
PRKCD -> ADCY1 group
PRKACA/PRKACB/PRKACG -| KCNJ3 group
PRKACA/PRKACB/PRKACG -> CREB3 group (phosphorylation)
Calcium cation -> CALML6 group (CALML6, CALML5, CALM1, CALM2, CALM3, CALML3, CALML4)
CALML6 group -> NOS3
NOS3 -> Nitric oxide
Nitric oxide -> CREB3 group
Estradiol-17beta -> ESR1/ESR2
ESR1/ESR2 -> SRC
SRC -> PIK3CA group; HRAS/KRAS/NRAS
AKT3/AKT1/AKT2 -> NOS3

Genes
AKT3 (10000): AKT serine/threonine kinase 3 [K04456; EC 2.7.11.1]
100653049: keratin, type I cuticular Ha4 [K07604]
CREB3 (10488): cAMP responsive element binding protein 3 [K09048]
NCOA2 (10499): nuclear receptor coactivator 2 [K11255]
ADCY1 (107): adenylate cyclase 1 [K08041; EC 4.6.1.1]
ADCY2 (108): adenylate cyclase 2 [K08042; EC 4.6.1.1]
ADCY3 (109): adenylate cyclase 3 [K08043; EC 4.6.1.1]
P3R3URF-PIK3R3 (110117499): P3R3URF-PIK3R3 readthrough [K02649]
ADCY5 (111): adenylate cyclase 5 [K08045; EC 4.6.1.1]
ADCY6 (112): adenylate cyclase 6 [K08046; EC 4.6.1.1]
ADCY7 (113): adenylate cyclase 7 [K08047; EC 4.6.1.1]
ADCY8 (114): adenylate cyclase 8 [K08048; EC 4.6.1.1]
ADCY9 (115): adenylate cyclase 9 [K08049; EC 4.6.1.1]
KRT40 (125115): keratin 40 [K07604]
CREB1 (1385): cAMP responsive element binding protein 1 [K05870]
ATF2 (1386): activating transcription factor 2 [K04450]
ATF6B (1388): activating transcription factor 6 beta [K09049]
KRT25 (147183): keratin 25 [K07604]
CREB3L4 (148327): cAMP responsive element binding protein 3 like 4 [K09048]
CTSD (1509): cathepsin D [K01379; EC 3.4.23.5]
KRT28 (162605): keratin 28 [K07604]
CALML6 (163688): calmodulin like 6 [K02183]
HBEGF (1839): heparin binding EGF like growth factor [K08523]
KRT24 (192666): keratin 24 [K07604]
EGFR (1956): epidermal growth factor receptor [K04361; EC 2.7.10.1]
ADCY4 (196883): adenylate cyclase 4 [K08044; EC 4.6.1.1]
AKT1 (207): AKT serine/threonine kinase 1 [K04456; EC 2.7.11.1]
AKT2 (208): AKT serine/threonine kinase 2 [K04456; EC 2.7.11.1]
ESR1 (2099): estrogen receptor 1 [K08550]
ESR2 (2100): estrogen receptor 2 [K08551]
FKBP4 (2288): FKBP prolyl isomerase 4 [K09571; EC 5.2.1.8]
FKBP5 (2289): FKBP prolyl isomerase 5 [K09571; EC 5.2.1.8]
PLCB1 (23236): phospholipase C beta 1 [K05858; EC 3.1.4.11]
FOS (2353): Fos proto-oncogene, AP-1 transcription factor subunit [K04379]
GABBR1 (2550): gamma-aminobutyric acid type B receptor subunit 1 [K04615]
SHC2 (25759): SHC adaptor protein 2 [K06279, K17447]
KRT23 (25984): keratin 23 [K07604]
GNAI1 (2770): G protein subunit alpha i1 [K04630]
GNAI2 (2771): G protein subunit alpha i2 [K04630]
GNAI3 (2773): G protein subunit alpha i3 [K04630]
GNAO1 (2775): G protein subunit alpha o1 [K04534]
GNAQ (2776): G protein subunit alpha q [K04634]
GNAS (2778): GNAS complex locus [K04632]
GPER1 (2852): G protein-coupled estrogen receptor 1 [K04246]
GRB2 (2885): growth factor receptor bound protein 2 [K04364]
GRM1 (2911): glutamate metabotropic receptor 1 [K04603]
HRAS (3265): HRas proto-oncogene, GTPase [K02833]
HSPA1A (3303): heat shock protein family A (Hsp70) member 1A [K03283]
HSPA1B (3304): heat shock protein family A (Hsp70) member 1B [K03283]
HSPA1L (3305): heat shock protein family A (Hsp70) member 1 like [K03283]
HSPA6 (3310): heat shock protein family A (Hsp70) member 6 [K03283]
HSPA8 (3312): heat shock protein family A (Hsp70) member 8 [K03283]
HSP90AA1 (3320): heat shock protein 90 alpha family class A member 1 [K04079]
HSP90AB1 (3326): heat shock protein 90 alpha family class B member 1 [K04079]
KRT27 (342574): keratin 27 [K07604]
KRT26 (353288): keratin 26 [K07604]
ITPR1 (3708): inositol 1,4,5-trisphosphate receptor type 1 [K04958]
ITPR2 (3709): inositol 1,4,5-trisphosphate receptor type 2 [K04959]
ITPR3 (3710): inositol 1,4,5-trisphosphate receptor type 3 [K04960]
JUN (3725): Jun proto-oncogene, AP-1 transcription factor subunit [K04448]
KCNJ3 (3760): potassium inwardly rectifying channel subfamily J member 3 [K04997]
KCNJ5 (3762): potassium inwardly rectifying channel subfamily J member 5 [K04999]
KCNJ6 (3763): potassium inwardly rectifying channel subfamily J member 6 [K05000]
KCNJ9 (3765): potassium inwardly rectifying channel subfamily J member 9 [K05002]
KRAS (3845): KRAS proto-oncogene, GTPase [K07827]
KRT9 (3857): keratin 9 [K07604]
KRT10 (3858): keratin 10 [K07604]
KRT12 (3859): keratin 12 [K07604]
KRT13 (3860): keratin 13 [K07604]
KRT14 (3861): keratin 14 [K07604]
KRT15 (3866): keratin 15 [K07604]
KRT16 (3868): keratin 16 [K07604]
KRT17 (3872): keratin 17 [K07604]
KRT18 (3875): keratin 18 [K07604]
KRT19 (3880): keratin 19 [K07604]
KRT31 (3881): keratin 31 [K07604]
KRT32 (3882): keratin 32 [K07604]
KRT33A (3883): keratin 33A [K07604]
KRT33B (3884): keratin 33B [K07604]
KRT34 (3885): keratin 34 [K07604]
KRT35 (3886): keratin 35 [K07604]
KRT39 (390792): keratin 39 [K07604]
SHC4 (399694): SHC adaptor protein 4 [K06279, K17449]
MMP2 (4313): matrix metallopeptidase 2 [K01398; EC 3.4.24.24]
MMP9 (4318): matrix metallopeptidase 9 [K01403; EC 3.4.24.35]
ATF4 (468): activating transcription factor 4 [K04374]
NOS3 (4846): nitric oxide synthase 3 [K13242; EC 1.14.13.39]
NRAS (4893): NRAS proto-oncogene, GTPase [K07828]
OPRM1 (4988): opioid receptor mu 1 [K04215]
CALML5 (51806): calmodulin like 5 [K02183]
PGR (5241): progesterone receptor [K08556]
PIK3CA (5290): phosphatidylinositol-4,5-bisphosphate 3-kinase catalytic subunit alpha [K00922; EC 2.7.1.153]
PIK3CB (5291): phosphatidylinositol-4,5-bisphosphate 3-kinase catalytic subunit beta [K00922; EC 2.7.1.153]
PIK3CD (5293): phosphatidylinositol-4,5-bisphosphate 3-kinase catalytic subunit delta [K00922; EC 2.7.1.153]
PIK3R1 (5295): phosphoinositide-3-kinase regulatory subunit 1 [K02649]
PIK3R2 (5296): phosphoinositide-3-kinase regulatory subunit 2 [K02649]
PLCB2 (5330): phospholipase C beta 2 [K05858; EC 3.1.4.11]
PLCB3 (5331): phospholipase C beta 3 [K05858; EC 3.1.4.11]
PLCB4 (5332): phospholipase C beta 4 [K05858; EC 3.1.4.11]
SHC3 (53358): SHC adaptor protein 3 [K06279, K17448]
POMC (5443): proopiomelanocortin [K05228]
KRT20 (54474): keratin 20 [K07604]
PRKACA (5566): protein kinase cAMP-activated catalytic subunit alpha [K04345; EC 2.7.11.11]
PRKACB (5567): protein kinase cAMP-activated catalytic subunit beta [K04345; EC 2.7.11.11]
PRKACG (5568): protein kinase cAMP-activated catalytic subunit gamma [K04345; EC 2.7.11.11]
PRKCD (5580): protein kinase C delta [K06068; EC 2.7.11.13]
MAPK1 (5594): mitogen-activated protein kinase 1 [K04371; EC 2.7.11.24]
MAPK3 (5595): mitogen-activated protein kinase 3 [K04371; EC 2.7.11.24]
MAP2K1 (5604): mitogen-activated protein kinase kinase 1 [K04368; EC 2.7.12.2]
MAP2K2 (5605): mitogen-activated protein kinase kinase 2 [K04369; EC 2.7.12.2]
RAF1 (5894): Raf-1 proto-oncogene, serine/threonine kinase [K04366; EC 2.7.11.1]
RARA (5914): retinoic acid receptor alpha [K08527]
BCL2 (596): BCL2 apoptosis regulator [K02161]
SHC1 (6464): SHC adaptor protein 1 [K06279]
CREB3L2 (64764): cAMP responsive element binding protein 3 like 2 [K09048]
SOS1 (6654): SOS Ras/Rac guanine nucleotide exchange factor 1 [K03099]
SOS2 (6655): SOS Ras/Rho guanine nucleotide exchange factor 2 [K03099]
SP1 (6667): Sp1 transcription factor [K04684]
SRC (6714): SRC proto-oncogene, non-receptor tyrosine kinase [K05704; EC 2.7.10.2]
TFF1 (7031): trefoil factor 1 [K22456]
TGFA (7039): transforming growth factor alpha [K08774]
HSP90B1 (7184): heat shock protein 90 beta family member 1 [K09487]
CALM1 (801): calmodulin 1 [K02183]
CALM2 (805): calmodulin 2 [K02183]
CALM3 (808): calmodulin 3 [K02183]
CALML3 (810): calmodulin like 3 [K02183]
NCOA3 (8202): nuclear receptor coactivator 3 [K11256; EC 2.3.1.48]
CREB3L3 (84699): cAMP responsive element binding protein 3 like 3 [K09048]
PIK3R3 (8503): phosphoinositide-3-kinase regulatory subunit 3 [K02649]
NCOA1 (8648): nuclear receptor coactivator 1 [K09101; EC 2.3.1.48]
KRT38 (8687): keratin 38 [K07604]
KRT37 (8688): keratin 37 [K07604]
KRT36 (8689): keratin 36 [K07604]
CREB3L1 (90993): cAMP responsive element binding protein 3 like 1 [K09048]
EBAG9 (9166): estrogen receptor binding site associated antigen 9 [K22455]
CALML4 (91860): calmodulin like 4 [K02183]
GABBR2 (9568): gamma-aminobutyric acid type B receptor subunit 2 [K04615]
CREB5 (9586): cAMP responsive element binding protein 5 [K09047]
GREB1 (9687): growth regulating estrogen receptor binding 1 [K27477]

Compounds on the reference map, across all species
Calcium cation; Diacylglycerol; Potassium cation; 4-Aminobutanoate; Nitric oxide; 3',5'-Cyclic AMP; Estradiol-17beta; D-myo-Inositol 1,4,5-trisphosphate

Network elements
Nuclear-initiated estrogen signaling pathway (N00286): E2 -> ((ESR1/2)+(NCOA1/2/3)) => (BCL2,EBAG9,KRT19,CTSD,TFF1,PGR)
E2-ER-RAS-ERK signaling pathway (N01351): E2 -> ESR1/2 -> SRC -> RAS -> RAF -> MEK -> ERK -> CREB

Drugs
Progesterone (JP18/USP/INN); Estrone (JAN/USP/INN); Estradiol (JAN/USP/INN); Norethindrone (USP); Estriol (JP18/USP); Chlorotrianisene (INN); Danazol (JP18/USP/INN); Estrone sodium sulfate; Ethinyl estradiol (USP); Mestranol (JP18/USP/INN); Quinestrol (USAN/INN); Diethylstilbestrol (USP/INN); Mifepristone (JAN/USAN/INN); Dienestrol (USP/INN); Diethylstilbestrol diphosphate (USP); Estropipate (USP); Hydroxyprogesterone caproate (JAN/USP/INN); Levonorgestrel (JAN/USP/INN); Medroxyprogesterone acetate (JP18/USP); Megestrol acetate (USP); Norethindrone acetate (USP); Norgestrel (JP18/USP/INN); Clomiphene citrate (USP); Tamoxifen citrate (JP18/USP); Toremifene citrate (JAN/USAN); Gestonorone caproate (JAN/USAN); Fulvestrant (JAN/USP/INN); Dydrogesterone (JP18/USP/INN); Epitiostanol (JAN/INN); Ethynodiol diacetate (JAN/USP); Chlormadinone acetate (JP18/USAN); Allylestrenol (JAN/INN); Estradiol valerate (JAN/USP/INN); Ethylestrenol (USAN/INN); Lynestrenol (JAN/USAN); Mepitiostane (JP18/INN); Sodium prasterone sulfate hydrate (JP18); Estradiol dipropionate (JAN); Tibolone (JAN/USAN/INN); Hexestrol (JAN/INN); Miproxifene phosphate (JAN); Estradiol benzoate (JP18/USP); Estriol tripropionate (JAN); Estriol diacetate benzoate (JAN); Hexestrol diacetate (JAN); Raloxifene hydrochloride (JAN/USP); Desogestrel (USAN/INN); Acolbifene hydrochloride (USAN); Arzoxifene hydrochloride (USAN); Asoprisnil (USAN/INN); Bazedoxifene acetate (JAN/USAN); Clometherone (USAN/INN); Dienogest (JAN/USAN/INN); Droloxifene (USAN/INN); Droloxifene citrate (USAN); Drospirenone (JAN/USP/INN); Equilin (USP); Estradiol acetate (USAN); Estradiol cypionate (USP); Estradiol enanthate (USAN); Estradiol undecylate (USAN/INN); Estrogens, esterified (USP); Etonogestrel (USAN/INN); Fenretinide (USAN/INN); Gestaclone (USAN/INN); Gestodene (USAN/INN); Idoxifene (USAN/INN); Lasofoxifene tartrate (JAN/USAN); Medrogestone (USAN/INN); Metogest (USAN/INN); Nafoxidine hydrochloride (USAN); Nitromifene citrate (USAN); Quingestanol acetate (USAN); Quingestrone (USAN/INN); Tanaproget (USAN/INN); Tigestol (USAN/INN); Tosagestin (USAN/INN); Trimegestone (USAN/INN); Trioxifene mesylate (USAN); Afimoxifene (USAN/INN); Alvespimycin hydrochloride (USAN); Prinaberel (USAN/INN); Tanespimycin (USAN); Aglepristone (INN); Alfatradiol (INN); Norgestrienone (INN); Promestriene (INN); Nomegestrol (USAN/INN); Demegestone (INN); Polyestradiol phosphate (INN); Chlormadinone (INN); Clomifene (INN); Delmadinone (INN); Hexestrol diphosphate sodium; Estradiol hemihydrate; Estradiol 17 beta-hemisuccinate; Estriol succinate; Estriol sodium succinate (BAN); Etynodiol (INN); Flugestone (INN); Hydroxyprogesterone (INN); Hydroxyprogesterone 17alfa-acetate; Medroxyprogesterone (INN); Megestrol (INN); Nomegestrol acetate (USAN); Norethisterone enantate; Ormeloxifene (INN); Prasterone (USAN/INN); Promegestone (INN); Raloxifene (INN); Tamoxifen (INN); Toremifene (INN); Enclomiphene (USAN); Ospemifene (INN/USAN/BAN); Retaspimycin (USAN/INN); Retaspimycin hydrochloride (USAN); Ulipristal (USAN/INN); Ulipristal acetate (JAN/USAN); Levormeloxifene fumarate (JAN); Lonaprisan (USAN/INN); Ganetespib (USAN); Raloxifene hydrochloride hydrate (JAN); Luminespib (USAN/INN); Luminespib mesylate (USAN); Onalespib (USAN/INN); Enclomiphene citrate (USAN); Segesterone acetate (USAN); Segesterone (USAN/INN); Vilaprisan (JAN/USAN/INN); Brilanestrant (USAN/INN); Estetrol (USAN); Estetrol (JAN/USAN); Elacestrant (USAN/INN); Elacestrant hydrochloride (USAN); Onalespib lactate (USAN); Pimitespib (JAN); Giredestrant (USAN/INN); Camizestrant (JAN/USAN); Amcenestrant (JAN/USAN/INN); Imlunestrant (USAN); Imlunestrant tosylate (USAN); Vepdegestrant (JAN/USAN/INN); Palazestrant (USAN/INN); Giredestrant tartrate (JAN)

Related pathways
MAPK signaling pathway; Calcium signaling pathway; PI3K-Akt signaling pathway; Vascular smooth muscle contraction; GABAergic synapse; Ovarian steroidogenesis

References
Zhang D and Trudeau VL. Integration of membrane and nuclear estrogen receptor signaling. Comp Biochem Physiol A Mol Integr Physiol 144:306-15 (2006) doi:10.1016/j.cbpa.2006.01.025
Roepke TA et al. Cross-talk between membrane-initiated and nuclear-initiated oestrogen signalling in the hypothalamus. J Neuroendocrinol 21:263-70 (2009) doi:10.1111/j.1365-2826.2009.01846.x
McCarthy MM. The two faces of estradiol: effects on the developing brain. Neuroscientist 15:599-610 (2009) doi:10.1177/1073858409340924
Kelly MJ and Ronnekleiv OK. Membrane-initiated estrogen signaling in hypothalamic neurons. Mol Cell Endocrinol 290:14-23 (2008) doi:10.1016/j.mce.2008.04.014
Kelly MJ et al. Estrogen signaling in the hypothalamus. Vitam Horm 71:123-45 (2005) doi:10.1016/S0083-6729(05)71005-0
Raz L et al. Rapid estrogen signaling in the brain. Neurosignals 16:140-53 (2008) doi:10.1159/000111559
Malyala A et al. Estrogen modulation of hypothalamic neurons: activation of multiple signaling pathways and gene expression changes. Steroids 70:397-406 (2005) doi:10.1016/j.steroids.2005.03.004
Qiu J et al. Rapid signaling of estrogen in hypothalamic neurons involves a novel G-protein-coupled estrogen receptor that activates protein kinase C. J Neurosci 23:9529-40 (2003) doi:10.1523/JNEUROSCI.23-29-09529.2003
Kelly MJ et al. Estrogen modulation of G-protein-coupled receptor activation of potassium channels in the central nervous system. Ann N Y Acad Sci 1007:6-16 (2003) doi:10.1196/annals.1286.001
Meyer MR et al. Non-genomic regulation of vascular cell function and growth by estrogen. Mol Cell Endocrinol 308:9-16 (2009) doi:10.1016/j.mce.2009.03.009
do Nascimento GR et al. Research into Specific Modulators of Vascular Sex Hormone Receptors in the Management of Postmenopausal Cardiovascular Disease. Curr Hypertens Rev 5:283-306 (2009) doi:10.2174/157340209789587717
Bjornstrom L and Sjoberg M. Mechanisms of estrogen receptor signaling: convergence of genomic and nongenomic actions on target genes. Mol Endocrinol 19:833-42 (2005) doi:10.1210/me.2004-0486
Manavathi B and Kumar R. Steering estrogen signals from the plasma membrane to the nucleus: two sides of the coin. J Cell Physiol 207:594-604 (2006) doi:10.1002/jcp.20551
Prossnitz ER and Barton M. The G-protein-coupled estrogen receptor GPER in health and disease. Nat Rev Endocrinol 7:715-26 (2011) doi:10.1038/nrendo.2011.122
Meyer MR et al. The G protein-coupled estrogen receptor GPER/GPR30 as a regulator of cardiovascular function. Vascul Pharmacol 55:17-25 (2011) doi:10.1016/j.vph.2011.06.003
Maggiolini M and Picard D. The unfolding stories of GPR30, a new membrane-bound estrogen receptor. J Endocrinol 204:105-14 (2010) doi:10.1677/JOE-09-0242
Prossnitz ER and Maggiolini M. Mechanisms of estrogen signaling and gene expression via GPR30. Mol Cell Endocrinol 308:32-8 (2009) doi:10.1016/j.mce.2009.03.026
Kelly MJ et al. Rapid effects of estrogen on G protein-coupled receptor activation of potassium channels in the central nervous system (CNS). J Steroid Biochem Mol Biol 83:187-93 (2002) doi:10.1016/S0960-0760(02)00249-2
Paech K et al. Differential ligand activation of estrogen receptors ERalpha and ERbeta at AP1 sites. Science 277:1508-10 (1997) PMID:9278514
Razandi M et al. Proximal events in signaling by plasma membrane estrogen receptors. J Biol Chem 278:2701-12 (2003) doi:10.1074/jbc.M205692200
Roepke TA et al. Genes associated with membrane-initiated signaling of estrogen and energy homeostasis. Endocrinology 149:6113-24 (2008) doi:10.1210/en.2008-0769
Thomas C and Gustafsson JA. The different roles of ER subtypes in cancer biology and therapy. Nat Rev Cancer 11:597-608 (2011) doi:10.1038/nrc3093
